MyModel_Combined_SimulationTest (GINsim logical model, repository heshambarakat24/prolif-tex-atlas)

The model is organized into nine functional modules representing
TCR signaling, MAPK activation, calcium/NFAT-driven exhaustion,
NFkB-mediated survival, apoptosis, cell cycle control, stress responses,
metabolic regulation, and mitochondrial dynamics.


Species
- PIP3: levels 0-1. This node represents the second messenger phosphatidylinositol 3,4,5-trisphosphate (PIP3), important in the PI3K signaling pathway [2], [3].
- Ca_Calmodulin_Module: levels 0-1. Calcineurin = CALM HGNC:1461 15843557  This node represents the calcium/calmodulin-dependent protein kinase II. This enzyme connects the calcium waves with other signaling events important for T cells activation and proliferation [2].
- MAPK_Module: levels 0-1. This node represents the Extracellular regulated Kinase, a MAPK. It is an important regulator of T cells activation and proliferation [2], [3].
- TNFRSF9: levels 0-1
- cMYC: levels 0-1
- Restriction_Point_Module: levels 0-1
- AKT: levels 0-1
- PDK1: levels 0-1
- SGK: levels 0-1
- TORC2: levels 0-1
- FOXO: levels 0-1
- CPT1: levels 0-1
- FAS: levels 0-1
- OXPHOS: levels 0-1
- cATP_ADP: levels 0-1
- AMP_ATP: levels 0-1
- FAO: levels 0-1
- AMPK: levels 0-1
- GLYCOLYSIS: levels 0-1
- HIF1A: levels 0-1
- TORC1: levels 0-1
- Metabolic_Competence: levels 0-1
- SREBP: levels 0-1
- Cholesterol_Homeostasis: levels 0-1
- CAMKK2: levels 0-1

Logical rules
- cMYC: otherwise 0
   inputs: Restriction_Point_Module (activates), MAPK_Module (activates), TORC1 (activates)
- Restriction_Point_Module: otherwise 0
   inputs: Metabolic_Competence (activates), FOXO (activates)
- AKT: otherwise 0
   inputs: PDK1 (activates), PIP3 (activates), TORC2 (activates), TNFRSF9 (activates)
- PDK1: otherwise 0
   inputs: PIP3 (activates)
- SGK: otherwise 0
   inputs: PDK1 (activates), TORC2 (activates)
- TORC2: otherwise 0
   inputs: PIP3 (activates)
- FOXO: otherwise 0
   inputs: cMYC (inhibits), SGK (inhibits), AMPK (activates), MAPK_Module (inhibits), AKT (inhibits)
- CPT1: otherwise 0
   inputs: FAS (inhibits)
- FAS: otherwise 0
   inputs: SREBP (activates), AMPK (inhibits)
- OXPHOS: otherwise 0
   inputs: FAO (activates)
- cATP_ADP: otherwise 0
   inputs: GLYCOLYSIS (activates), OXPHOS (activates)
- AMP_ATP: otherwise 0
   inputs: cATP_ADP (inhibits)
- FAO: otherwise 0
   inputs: CPT1 (activates)
- AMPK: otherwise 0
   inputs: AMP_ATP (activates), CAMKK2 (activates), cATP_ADP (inhibits)
- GLYCOLYSIS: otherwise 0
   inputs: cMYC (activates), HIF1A (activates)
- HIF1A: otherwise 0
   inputs: TORC1 (activates)
- TORC1: otherwise 0
   inputs: AMPK (inhibits), Restriction_Point_Module (activates), AKT (activates)
- Metabolic_Competence: otherwise 0
   inputs: cMYC (activates), GLYCOLYSIS (activates), OXPHOS (activates), cATP_ADP (activates), TORC1 (activates), FAO (activates)
- SREBP: otherwise 0
   inputs: TORC1 (activates)
- Cholesterol_Homeostasis: otherwise 0
   inputs: SREBP (activates)
- CAMKK2: otherwise 0
   inputs: Ca_Calmodulin_Module (activates)